# (R)-2-Ethylmalate
KEGG compound C02488
Also called: (R)-2-Ethylmalic acid

[Properties]
  Formula: C6H10O5
  Exact mass: 162.0528
  Mol weight: 162.14

[Reactions]
  (R)-2-Ethylmalate + CoA <=> Acetyl-CoA + H2O + 2-Oxobutanoate (R00998, EC 2.3.3.6)

[Pathways]
  Pyruvate metabolism (map00620)

[Classification]
  Lipids > FA  Fatty acyls > FA01 Fatty Acids and Conjugates > FA0105 Hydroxy fatty acids

[Cross-references]
  PubChem: 5501
  ChEBI: 15583
  LIPIDMAPS: LMFA01050454
  J-GLOBAL: J2.023.768F
